iDPM21RW: Model of Dolosigranulum pigrum 83VPs KB5 (BioModels MODEL2012220003): Metabolic pathways - Dolosigranulum pigrum (part 1 of 3)
Organism: Dolosigranulum pigrum
409 reactions and 239 genes.

1. 2',3'-cyclic-nucleotide phosphodiesterase (UMP) (periplasm), EC 3.1.4.16
   2',3'-Cyclic UMP + H2O -> 3'-UMP + H+  (periplasm)
   Genes: WP_143333159.1

2. 3'-nucleotidase (UMP) (periplasm), EC 3.1.3.6
   3'-UMP + H2O -> Phosphate + Uridine  (periplasm)
   Genes: WP_143333159.1

3. 2',3'-cyclic-nucleotide phosphodiesterase (CMP) (periplasm), EC 3.1.4.16
   2',3'-Cyclic CMP + H2O -> 3'-cmp + H+  (periplasm)
   Genes: WP_143333159.1

4. 3'-nucleotidase (CMP) (periplasm), EC 3.1.3.6
   3'-cmp + H2O -> Cytidine + Phosphate  (periplasm)
   Genes: WP_143333159.1

5. 2',3'-cyclic-nucleotide phosphodiesterase (AMP) (periplasm), EC 3.1.4.16
   2',3'-Cyclic AMP + H2O -> 3'-AMP + H+  (periplasm)
   Genes: WP_143333159.1

6. 3'-nucleotidase (AMP) (periplasm), EC 3.1.3.6
   3'-AMP + H2O -> Adenosine + Phosphate  (periplasm)
   Genes: WP_143333159.1

7. 2',3'-cyclic-nucleotide phosphodiesterase (GMP) (periplasm), EC 3.1.4.16
   2',3'-Cyclic GMP + H2O -> 3'-GMP + H+  (periplasm)
   Genes: WP_143333159.1

8. 3'-nucleotidase (GMP) (periplasm), EC 3.1.3.6
   3'-GMP + H2O -> Guanosine + Phosphate  (periplasm)
   Genes: WP_143333159.1

9. 3  nucleotidase  3  AMP, EC 3.1.3.6
   H2O + 3'-AMP -> Adenosine + Phosphate  (cytosol)
   Genes: WP_143333026.1

10. Adenosine kinase, EC 2.7.1.20, 2.7.1.74
   Adenosine + ATP -> ADP + AMP + H+  (cytosol)
   Genes: WP_040376958.1

11. Adenosine hydrolase, EC 3.2.2.1, 3.2.2.7, 3.2.2.8
   Adenosine + H2O -> Adenine + D-Ribose  (cytosol)
   Genes: WP_143333116.1

12. Adenine phosphoribosyltransferase, EC 2.4.2.8, 2.4.2.7
   Adenine + 5-Phospho-alpha-D-ribose 1-diphosphate -> AMP + Diphosphate  (cytosol)
   Genes: WP_004635806.1 or WP_111949128.1

13. Purine-nucleoside phosphorylase (Adenosine), EC 2.4.2.1
   Adenosine + Phosphate <-> Adenine + Alpha-D-Ribose 1-phosphate  (cytosol)
   Genes: WP_004636113.1

14. Purine-nucleoside phosphorylase (Deoxyadenosine), EC 2.4.2.1
   Deoxyadenosine + Phosphate <-> 2-Deoxy-D-ribose 1-phosphate + Adenine  (cytosol)
   Genes: WP_004636113.1

15. Deoxyuridine phosphorylase, EC 2.4.2.4, 2.4.2.2, 2.4.2.3, 2.4.2.1
   Deoxyuridine + Phosphate <-> 2-Deoxy-D-ribose 1-phosphate + Uracil  (cytosol)
   Genes: WP_004636113.1 or WP_143333671.1

16. Phosphopentomutase 2 (deoxyribose), EC 5.4.2.7
   2-Deoxy-D-ribose 1-phosphate <-> 2-Deoxy-D-ribose 5-phosphate  (cytosol)
   Genes: WP_143333559.1

17. Deoxyribose-phosphate aldolase, EC 4.1.2.4
   2-Deoxy-D-ribose 5-phosphate -> Acetaldehyde + Glyceraldehyde 3-phosphate  (cytosol)
   Genes: WP_111950635.1

18. Acetaldehyde dehydrogenase (acetylating), EC 1.2.1.10
   Acetaldehyde + CoA + NAD+ <-> Acetyl-CoA + H+ + NADH  (cytosol)
   Genes: WP_112788999.1 or WP_143333867.1

19. Acetyl-CoA C-acetyltransferase, EC 2.3.1.9
   2 Acetyl-CoA <-> Acetoacetyl-CoA + CoA  (cytosol)
   Genes: WP_143333054.1 or WP_143333907.1

20. 3-hydroxyacyl-CoA dehydrogenase (acetoacetyl-CoA), EC 1.1.1.35
   Acetoacetyl-CoA + H+ + NADH <-> (S)-3-Hydroxybutanoyl-CoA + NAD+  (cytosol)
   Genes: WP_112778781.1

21. 3-hydroxyacyl-CoA dehydratase (3-hydroxybutanoyl-CoA), EC 4.2.1.55, 4.2.1.150, 4.2.1.17
   (S)-3-Hydroxybutanoyl-CoA <-> Crotonoyl-CoA + H2O  (cytosol)
   Genes: WP_112778781.1

22. Acyl-CoA dehydrogenase (butanoyl-CoA), EC 1.3.99.2, 1.3.1.44
   Crotonoyl-CoA + H+ + NADH -> Butanoyl-CoA + NAD+  (cytosol)
   Genes: WP_143333530.1

23. Acetyl-CoA C-acyltransferase (butanoyl-CoA) (r), EC 2.3.1.9, 2.3.1.16
   Acetyl-CoA + Butanoyl-CoA <-> 3-Oxohexanoyl-CoA + CoA  (cytosol)
   Genes: WP_143333054.1 or WP_143333907.1

24. 3-hydroxyacyl-CoA dehydrogenase (3-oxohexanoyl-CoA), EC 1.1.1.211, 1.1.1.35
   3-Oxohexanoyl-CoA + H+ + NADH <-> (S)-3-Hydroxyhexanoyl-CoA + NAD+  (cytosol)
   Genes: WP_112778781.1

25. 3-hydroxyacyl-CoA dehydratase (3-hydroxyhexanoyl-CoA), EC 4.2.1.74, 4.2.1.17
   (S)-3-Hydroxyhexanoyl-CoA <-> H2O + Trans-Hex-2-enoyl-CoA  (cytosol)
   Genes: WP_112778781.1

26. Phosphate butyryltransferase, EC 2.3.1.19
   Butanoyl-CoA + Phosphate <-> CoA + Butanoyl phosphate  (cytosol)
   Genes: WP_143333768.1

27. Acetyl-CoA C-acyltransferase (octanoyl-CoA) (r), EC 2.3.1.9, 2.3.1.16
   Acetyl-CoA + Octanoyl-CoA (n-C8:0CoA) <-> 3-Oxodecanoyl-CoA + CoA  (cytosol)
   Genes: WP_143333054.1

28. 3-hydroxyacyl-CoA dehydrogenase (3-oxodecanoyl-CoA), EC 1.1.1.211, 1.1.1.35
   3-Oxodecanoyl-CoA + H+ + NADH <-> (S)-3-Hydroxydecanoyl-CoA + NAD+  (cytosol)
   Genes: WP_112778781.1

29. 3-hydroxyacyl-CoA dehydratase (3-hydroxydecanoyl-CoA), EC 4.2.1.74, 4.2.1.17
   (S)-3-Hydroxydecanoyl-CoA <-> Trans-Dec-2-enoyl-CoA + H2O  (cytosol)
   Genes: WP_112778781.1

30. Acetyl-CoA C-acyltransferase (dodecanoyl-CoA) (r), EC 2.3.1.9, 2.3.1.16
   Acetyl-CoA + Dodecanoyl-CoA (n-C12:0CoA) <-> 3-Oxotetradecanoyl-CoA + CoA  (cytosol)
   Genes: WP_143333054.1

31. 3-hydroxyacyl-CoA dehydrogenase (3-oxotetradecanoyl-CoA), EC 1.1.1.211, 1.1.1.35
   3-Oxotetradecanoyl-CoA + H+ + NADH <-> (S)-3-Hydroxytetradecanoyl-CoA + NAD+  (cytosol)
   Genes: WP_112778781.1

32. 3-hydroxyacyl-CoA dehydratase (3-hydroxytetradecanoyl-CoA), EC 4.2.1.74, 4.2.1.17
   (S)-3-Hydroxytetradecanoyl-CoA <-> H2O + Trans-Tetradec-2-enoyl-CoA  (cytosol)
   Genes: WP_112778781.1

33. Acyl-CoA dehydrogenase (tetradecanoyl-CoA), EC 1.3.8.7, 1.3.8.9, 1.3.99.-, 1.3.8.8, 1.3.99.3, 1.3.3.6
   FAD + Tetradecanoyl-CoA (n-C14:0CoA) <-> FADH2 + Trans-Tetradec-2-enoyl-CoA  (cytosol)

34. Acetyl-CoA C-acyltransferase (tetradecanoyl-CoA) (r), EC 2.3.1.9, 2.3.1.155, 2.3.1.16
   Acetyl-CoA + Tetradecanoyl-CoA (n-C14:0CoA) <-> 3-Oxohexadecanoyl-CoA + CoA  (cytosol)
   Genes: WP_143333054.1

35. 3-hydroxyacyl-CoA dehydrogenase (3-oxohexadecanoyl-CoA), EC 1.1.1.211, 1.1.1.35
   3-Oxohexadecanoyl-CoA + H+ + NADH <-> (S)-3-Hydroxyhexadecanoyl-CoA + NAD+  (cytosol)
   Genes: WP_112778781.1

36. 3-hydroxyacyl-CoA dehydratase (3-hydroxyhexadecanoyl-CoA), EC 4.2.1.74, 4.2.1.17
   (S)-3-Hydroxyhexadecanoyl-CoA <-> H2O + Trans-Hexadec-2-enoyl-CoA  (cytosol)
   Genes: WP_112778781.1

37. Acyl-CoA dehydrogenase (hexadecanoyl-CoA), EC 1.3.8.7, 1.3.8.9, 1.3.99.-, 1.3.8.8, 1.3.99.3, 1.3.3.6
   FAD + Palmitoyl-CoA (n-C16:0CoA) <-> FADH2 + Trans-Hexadec-2-enoyl-CoA  (cytosol)

38. Acetyl-CoA carboxylase, EC 6.4.1.2
   Acetyl-CoA + ATP + Bicarbonate -> ADP + H+ + Malonyl-CoA + Phosphate  (cytosol)
   Genes: WP_112779027.1 or WP_143333039.1 or (WP_112779027.1 and WP_143333038.1) or (WP_112779027.1 and WP_143333039.1) or (WP_112779026.1 and WP_112779027.1 and WP_143333039.1) or (WP_112779027.1 and WP_143333038.1 and WP_143333039.1)

39. Malonyl-CoA-ACP transacylase, EC 2.3.1.86, 2.3.1.-, 2.3.1.85, 2.3.1.0, 2.3.1.39
   Acyl carrier protein + Malonyl-CoA <-> CoA + Malonyl-[acyl-carrier protein]  (cytosol)
   Genes: WP_004636558.1

40. Beta-ketoacyl-ACP synthase, EC 2.3.1.86, 2.3.1.-, 2.3.1.180, 2.3.1.41, 2.3.1.85, 2.3.1.179
   Acetyl-ACP + H+ + Malonyl-[acyl-carrier protein] -> Acyl carrier protein + Acetoacetyl-ACP + CO2  (cytosol)
   Genes: WP_143333037.1 or (WP_112787914.1 and WP_143333037.1)

41. Acetyl-CoA ACP transacylase, EC 2.3.1.86, 2.3.1.-, 2.3.1.180, 2.3.1.41, 2.3.1.85, 2.3.1.179, 2.3.1.38
   Acyl carrier protein + Acetyl-CoA <-> Acetyl-ACP + CoA  (cytosol)
   Genes: WP_112787914.1 or WP_143333037.1 or (WP_004636558.1 and WP_112787914.1)

42. UDP-N-acetylglucosamine acyltransferase, EC 2.3.1.129
   (R)-3-Hydroxytetradecanoyl-[acyl-carrier protein] + UDP-N-acetyl-D-glucosamine <-> Acyl carrier protein + UDP-3-O-(3-hydroxytetradecanoyl)-N-acetylglucosamine  (cytosol)
   Genes: WP_004636558.1

43. UDP-3-O-acetylglucosamine deacetylase, EC 3.5.1.108
   H2O + UDP-3-O-(3-hydroxytetradecanoyl)-N-acetylglucosamine -> Acetate + UDP-3-O-(3-hydroxytetradecanoyl)-D-glucosamine  (cytosol)

44. Acetate kinase, EC 2.7.2.15, 2.7.2.1
   Acetate + ATP <-> Acetyl phosphate + ADP  (cytosol)
   Genes: WP_077862727.1

45. Acylphosphatase (2), EC 3.6.1.7
   Acetyl phosphate + H2O -> Acetate + H+ + Phosphate  (cytosol)
   Genes: WP_112791200.1

46. Phosphotransacetylase, EC 2.3.1.8
   Acetyl-CoA + Phosphate <-> Acetyl phosphate + CoA  (cytosol)
   Genes: WP_143333768.1

47. UDP-3-O-(3-hydroxymyristoyl)glucosamine acyltransferase, EC 2.3.1.191
   (R)-3-Hydroxytetradecanoyl-[acyl-carrier protein] + UDP-3-O-(3-hydroxytetradecanoyl)-D-glucosamine -> Acyl carrier protein + H+ + UDP-2,3-bis(3-hydroxytetradecanoyl)glucosamine  (cytosol)

48. Lipid A disaccaride synthase, EC 2.4.1.182
   2,3-Bis(3-hydroxytetradecanoyl)-beta-D-glucosaminyl 1-phosphate + UDP-2,3-bis(3-hydroxytetradecanoyl)glucosamine -> H+ + Lipid A Disaccharide + UDP  (cytosol)

49. Tetraacyldisaccharide 4'kinase, EC 2.7.1.130
   ATP + Lipid A Disaccharide -> ADP + H+ + 2,3,2'3'-Tetrakis(beta-hydroxymyristoyl)-D-glucosaminyl-1,6-beta-D-glucosamine 1,4'-bisphosphate  (cytosol)

50. 3-deoxy-D-manno-octulosonic acid transferase, EC 2.4.99.12
   CMP-3-deoxy-D-manno-octulosonate + 2,3,2'3'-Tetrakis(beta-hydroxymyristoyl)-D-glucosaminyl-1,6-beta-D-glucosamine 1,4'-bisphosphate -> CMP + H+ + KDO-lipid IV(A)  (cytosol)

51. 3-deoxy-D-manno-octulosonic acid transferase, EC 2.4.99.13
   CMP-3-deoxy-D-manno-octulosonate + KDO-lipid IV(A) -> CMP + H+ + KDO(2)-lipid IV(A)  (cytosol)

52. UDP-sugar hydrolase, EC 3.6.1.54
   H2O + UDP-2,3-bis(3-hydroxytetradecanoyl)glucosamine -> 2 H+ + 2,3-Bis(3-hydroxytetradecanoyl)-beta-D-glucosaminyl 1-phosphate + UMP  (cytosol)

53. 5'-nucleotidase (UMP), EC 3.1.3.5
   H2O + UMP -> Phosphate + Uridine  (cytosol)
   Genes: WP_143333026.1

54. Pyrimidine-nucleoside phosphorylase (uracil), EC 2.4.2.2, 2.4.2.3
   Phosphate + Uridine <-> Alpha-D-Ribose 1-phosphate + Uracil  (cytosol)
   Genes: WP_143333671.1

55. Purine nucleoside phosphorylase, EC 2.4.2.1, 2.4.2.-
   Phosphate + N Ribosylnicotinamide <-> H+ + Nicotinamide + Alpha-D-Ribose 1-phosphate  (cytosol)
   Genes: WP_004636113.1

56. Nicotinamidase, EC 3.5.1.19
   H2O + Nicotinamide -> Nicotinate + Ammonium  (cytosol)
   Genes: WP_111948894.1 or WP_112767618.1

57. Purine-nucleoside phosphorylase (Guanosine), EC 2.4.2.15, 2.4.2.1
   Guanosine + Phosphate <-> Guanine + Alpha-D-Ribose 1-phosphate  (cytosol)
   Genes: WP_004636113.1

58. Guanine phosphoribosyltransferase, EC 2.4.2.8, 2.4.2.22, 2.4.2.7
   Guanine + 5-Phospho-alpha-D-ribose 1-diphosphate -> GMP + Diphosphate  (cytosol)
   Genes: WP_004635806.1 or WP_040376904.1 or WP_111949128.1

59. Guanylate kinase (GMP:ATP), EC 2.7.4.8
   ATP + GMP <-> ADP + GDP  (cytosol)
   Genes: WP_040376840.1 or WP_111949202.1 or WP_143333243.1

60. GMP reductase, EC 1.7.1.7
   GMP + 2 H+ + NADPH -> IMP + NADP+ + Ammonium  (cytosol)
   Genes: WP_111973827.1

61. Adenylosuccinate synthase, EC 6.3.4.4
   L-Aspartate + GTP + IMP -> N6-(1,2-Dicarboxyethyl)-AMP + GDP + 2 H+ + Phosphate  (cytosol)
   Genes: WP_143333742.1

62. Adenylsuccinate lyase, EC 4.3.2.2
   N6-(1,2-Dicarboxyethyl)-AMP <-> AMP + Fumarate  (cytosol)
   Genes: WP_143332966.1

63. Fumarase, EC 4.2.1.2
   Fumarate + H2O <-> L-Malate  (cytosol)
   Genes: WP_143332983.1

64. Malic enzyme (NAD), EC 1.1.1.39, 1.1.1.38
   L-Malate + NAD+ -> CO2 + NADH + Pyruvate  (cytosol)
   Genes: WP_143333649.1

65. B alanine pyruvate aminotransferase, EC 2.6.1.18
   Beta-Alanine + Pyruvate <-> L-Alanine + Malonate semialdehyde  (cytosol)

66. L-alanine dehydrogenase, EC 1.4.1.1
   L-Alanine + H2O + NAD+ -> H+ + NADH + Ammonium + Pyruvate  (cytosol)
   Genes: WP_143333617.1

67. E L-alanine-alpha-keto acid aminotransferase, EC 2.6.1.12
   L-Alanine + Oxaloacetate <-> L-Aspartate + Pyruvate  (cytosol)

68. Asparagine synthase (glutamine-hydrolysing), EC 6.3.5.4
   L-Aspartate + ATP + L-Glutamine + H2O -> AMP + L-Asparagine + L-Glutamate + H+ + Diphosphate  (cytosol)
   Genes: WP_143333465.1

69. L-asparaginase, EC 3.5.5.4, 3.5.1.38, 3.5.1.1
   L-Asparagine + H2O -> L-Aspartate + Ammonium  (cytosol)
   Genes: WP_112779495.1 or WP_143333900.1

70. Aspartate 4-decarboxylase, EC 4.1.1.12
   L-Aspartate + H+ -> L-Alanine + CO2  (cytosol)
   Genes: WP_111973703.1

71. Alanine racemase, EC 5.1.1.1
   L-Alanine <-> D-Alanine  (cytosol)
   Genes: WP_143333511.1

72. D-alanine-D-alanine ligase (reversible), EC 6.3.2.4
   2 D-Alanine + ATP <-> ADP + D-Alanyl-D-alanine + H+ + Phosphate  (cytosol)
   Genes: WP_143333141.1

73. Serine-pyruvate aminotransferase, EC 2.6.1.51
   Pyruvate + L-Serine <-> L-Alanine + Hydroxypyruvate  (cytosol)

74. UDP-N-acetylmuramoyl-L-alanine synthetase, EC 6.3.2.8
   L-Alanine + ATP + UDP-N-acetylmuramate -> ADP + H+ + Phosphate + UDP-N-acetylmuramoyl-L-alanine  (cytosol)
   Genes: WP_143333473.1

75. UDP-N-acetylmuramoyl-L-alanyl-D-glutamate synthetase, EC 6.3.2.9
   ATP + D-Glutamate + UDP-N-acetylmuramoyl-L-alanine -> ADP + H+ + Phosphate + UDP-N-acetylmuramoyl-L-alanyl-D-glutamate  (cytosol)
   Genes: WP_143333567.1

76. Hydroxypyruvate reductase (NADH), EC 1.1.1.81, 1.1.1.29, 1.1.1.26
   H+ + Hydroxypyruvate + NADH -> (R)-Glycerate + NAD+  (cytosol)
   Genes: WP_143333018.1

77. Glycerate kinase, EC 2.7.1.31
   ATP + (R)-Glycerate -> 3-Phospho-D-glycerate + ADP + H+  (cytosol)
   Genes: WP_143333127.1

78. Phosphoglycerate kinase, EC 2.7.2.3
   3-Phospho-D-glycerate + ATP <-> 3-Phospho-D-glyceroyl phosphate + ADP  (cytosol)
   Genes: WP_077862160.1

79. Glyceraldehyde-3-phosphate dehydrogenase, EC 1.2.1.59, 1.2.1.12
   Glyceraldehyde 3-phosphate + NAD+ + Phosphate <-> 3-Phospho-D-glyceroyl phosphate + H+ + NADH  (cytosol)
   Genes: WP_004634496.1

80. Phosphoglycerate mutase, EC 5.4.2.11, 5.4.2.1, 5.4.2.12
   D-Glycerate 2-phosphate <-> 3-Phospho-D-glycerate  (cytosol)
   Genes: WP_111949258.1

81. Glycerate kinase, EC 2.7.1.165, 2.7.1.31
   ATP + (R)-Glycerate -> D-Glycerate 2-phosphate + ADP + H+  (cytosol)
   Genes: WP_143333127.1

82. Enolase, EC 4.2.1.11
   D-Glycerate 2-phosphate <-> H2O + Phosphoenolpyruvate  (cytosol)
   Genes: WP_004634487.1

83. N-Acetylneuraminate pyruvate-lyase, EC 2.5.1.56
   N-Acetyl-D-mannosamine + H2O + Phosphoenolpyruvate -> N-Acetylneuraminate + Phosphate  (cytosol)

84. N-Acetylneuraminate lyase, EC 4.1.3.3
   N-Acetylneuraminate -> N-Acetyl-D-mannosamine + Pyruvate  (cytosol)
   Genes: WP_077862939.1

85. N-acetyl-D-mannosamine kinase, EC 2.7.1.60
   N-Acetyl-D-mannosamine + ATP -> N-Acetyl-D-mannosamine 6-phosphate + ADP + H+  (cytosol)
   Genes: WP_004636518.1

86. N-acetylmannosamine 6-phosphate epimerase, EC 5.1.3.9
   N-Acetyl-D-mannosamine 6-phosphate <-> N-Acetyl-D-glucosamine 6-phosphate  (cytosol)
   Genes: WP_004635583.1

87. N-acetylglucosamine-6-phosphate deacetylase, EC 3.5.1.25
   N-Acetyl-D-glucosamine 6-phosphate + H2O -> Acetate + D-Glucosamine 6-phosphate  (cytosol)
   Genes: WP_143333661.1

88. Phosphoglucosamine mutase, EC 5.4.2.10
   D-Glucosamine 1-phosphate <-> D-Glucosamine 6-phosphate  (cytosol)
   Genes: WP_004636952.1

89. 1-deoxy-D-xylulose 5-phosphate synthase, EC 2.2.1.7
   Glyceraldehyde 3-phosphate + H+ + Pyruvate -> CO2 + 1-deoxy-D-xylulose 5-phosphate  (cytosol)

90. 1-deoxy-D-xylulose reductoisomerase, EC 1.1.1.267
   1-deoxy-D-xylulose 5-phosphate + H+ + NADPH -> 2-C-methyl-D-erythritol 4-phosphate + NADP+  (cytosol)

91. 2-C-methyl-D-erythritol 4-phosphate cytidylyltransferase, EC 2.7.7.60
   2-C-methyl-D-erythritol 4-phosphate + CTP + H+ -> 4-(cytidine 5'-diphospho)-2-C-methyl-D-erythritol + Diphosphate  (cytosol)

92. 4-(cytidine 5'-diphospho)-2-C-methyl-D-erythritol kinase, EC 2.7.1.148
   4-(cytidine 5'-diphospho)-2-C-methyl-D-erythritol + ATP -> 2-phospho-4-(cytidine 5'-diphospho)-2-C-methyl-D-erythritol + ADP + H+  (cytosol)

93. 2-C-methyl-D-erythritol 2,4-cyclodiphosphate synthase, EC 4.6.1.12
   2-phospho-4-(cytidine 5'-diphospho)-2-C-methyl-D-erythritol -> 2-C-methyl-D-erythritol 2,4-cyclodiphosphate + CMP  (cytosol)

94. L-lactate dehydrogenase, EC 1.1.1.27
   L-Lactate + NAD+ <-> H+ + NADH + Pyruvate  (cytosol)
   Genes: WP_004635074.1

95. Pyruvate carboxylase, EC 6.4.1.1
   ATP + Bicarbonate + Pyruvate -> ADP + H+ + Oxaloacetate + Phosphate  (cytosol)
   Genes: WP_143333872.1

96. Pyruvate dehydrogenase, EC 1.2.4.1, 1.2.1.-, 1.2.1.51, 2.3.1.12, 1.8.1.4
   CoA + NAD+ + Pyruvate -> Acetyl-CoA + CO2 + NADH  (cytosol)
   Genes: WP_143333137.1 or (WP_004635707.1 and WP_111950218.1 and WP_143333583.1) or (WP_004635706.1 and WP_004635707.1 and WP_111950218.1 and WP_143333583.1)

97. N-acetylglutamate synthase, EC 2.3.1.1
   Acetyl-CoA + L-Glutamate -> N-Acetyl-L-glutamate + CoA + H+  (cytosol)

98. Ornithine transacetylase, EC 2.3.1.35
   N2-Acetyl-L-ornithine + L-Glutamate <-> N-Acetyl-L-glutamate + Ornithine  (cytosol)
   Genes: WP_143333771.1

99. Ornithine transacetylase, EC 2.3.1.35
   N2-Acetyl-L-ornithine + L-Glutamate <-> N-Acetyl-L-glutamate + L Ornithine  (cytosol)

100. Ornithine carbamoyltransferase, EC 2.1.3.3
   Carbamoyl phosphate + Ornithine <-> L-Citrulline + H+ + Phosphate  (cytosol)
   Genes: WP_143333110.1

101. Glycine C-acetyltransferase, EC 2.3.1.29, 2.3.1.37
   Acetyl-CoA + Glycine <-> L-2-Amino-3-oxobutanoate + CoA  (cytosol)
   Genes: WP_112788198.1

102. L-allo-threonine dehydrogenase, EC 1.1.1.381
   L-Allo-threonine + NADP+ <-> L-2-Amino-3-oxobutanoate + H+ + NADPH  (cytosol)
   Genes: WP_143333545.1

103. Homoserine O trans acetylase, EC 2.3.1.31
   Acetyl-CoA + L-Homoserine <-> CoA + O Acetyl L homoserine  (cytosol)
   Genes: WP_112789263.1 or WP_143333006.1

104. O acetylhomoserine  thiol  lyase, EC 2.5.1.49
   Hydrogen sulfide + O Acetyl L homoserine -> Acetate + H+ + L-Homocysteine  (cytosol)
   Genes: WP_112789263.1

105. Methionine synthase, EC 2.1.1.13
   5-Methyltetrahydrofolate + L-Homocysteine -> H+ + L-Methionine + 5,6,7,8-Tetrahydrofolate  (cytosol)
   Genes: WP_143333157.1

106. Methionine adenosyltransferase, EC 2.5.1.6
   ATP + H2O + L-Methionine -> S-Adenosyl-L-methionine + Phosphate + Diphosphate  (cytosol)
   Genes: WP_143333267.1

107. Adenosylmethionine decarboxylase, EC 4.1.1.50
   S-Adenosyl-L-methionine + H+ -> S-Adenosylmethioninamine + CO2  (cytosol)

108. Spermidine synthase, EC 2.5.1.16
   S-Adenosylmethioninamine + Putrescine -> 5-Methylthioadenosine + H+ + Spermidine  (cytosol)

109. Methylthioadenosine nucleosidase, EC 3.2.2.16, 3.2.2.9
   5-Methylthioadenosine + H2O -> 5-Methylthio-D-ribose + Adenine  (cytosol)
   Genes: WP_143333536.1

110. 5-methylthioribose kinase, EC 2.7.1.100
   5-Methylthio-D-ribose + ATP -> ADP + H+ + 5-Methylthio-5-deoxy-D-ribose 1-phosphate  (cytosol)

111. 5-methylthioribose-1-phosphate isomerase, EC 5.3.1.23
   5-Methylthio-5-deoxy-D-ribose 1-phosphate <-> 5-Methylthio-5-deoxy-D-ribulose 1-phosphate  (cytosol)

112. 5-Methylthio-5-deoxy-D-ribulose 1-phosphate dehydratase, EC 4.2.1.109
   5-Methylthio-5-deoxy-D-ribulose 1-phosphate -> H2O + 2,3-diketo-5-methylthio-1-phosphopentane  (cytosol)

113. Dihydrofolate reductase, EC 1.5.1.3
   7,8-Dihydrofolate + H+ + NADPH <-> NADP+ + 5,6,7,8-Tetrahydrofolate  (cytosol)
   Genes: WP_143333390.1

114. Formate-tetrahydrofolate ligase, EC 6.3.4.3
   ATP + Formate + 5,6,7,8-Tetrahydrofolate -> 10-Formyltetrahydrofolate + ADP + Phosphate  (cytosol)
   Genes: WP_111949608.1 or WP_143332981.1

115. Methenyltetrahydrofolate cyclohydrolase, EC 3.5.4.9
   H2O + 5,10-Methenyltetrahydrofolate <-> 10-Formyltetrahydrofolate + H+  (cytosol)
   Genes: WP_111949608.1 or WP_111951207.1 or WP_143332981.1

116. Glycine cleavage complex, EC 2.1.2.10
   5,6,7,8-Tetrahydrofolate + S Aminomethyldihydrolipoylprotein -> 5,10-Methylenetetrahydrofolate + Ammonium + Dihydrolipolprotein  (cytosol)
   Genes: WP_143333372.1 or (WP_077862299.1 and WP_143333372.1)

117. Glycine hydroxymethyltransferase, reversible, EC 2.1.2.1
   L-Serine + 5,6,7,8-Tetrahydrofolate <-> Glycine + H2O + 5,10-Methylenetetrahydrofolate  (cytosol)
   Genes: WP_143333505.1

118. Glycine-cleavage complex, EC 1.4.4.2
   Glycine + H+ + Lipoylprotein -> CO2 + S Aminomethyldihydrolipoylprotein  (cytosol)
   Genes: WP_077862299.1 or (WP_143333373.1 and WP_143333374.1) or (WP_143333137.1 and WP_143333373.1 and WP_143333374.1) or (WP_111950707.1 and WP_143333137.1 and WP_143333373.1 and WP_143333374.1)

119. Glycine Cleavage System, EC 1.8.1.4, 2.1.2.10, 1.4.4.2
   Glycine + NAD+ + 5,6,7,8-Tetrahydrofolate -> CO2 + 5,10-Methylenetetrahydrofolate + NADH + Ammonium  (cytosol)
   Genes: WP_077862299.1 or WP_111950707.1 or (WP_143333137.1 and WP_143333372.1 and WP_143333373.1 and WP_143333374.1) or (WP_111950707.1 and WP_143333137.1 and WP_143333372.1 and WP_143333373.1 and WP_143333374.1)

120. 3-methyl-2-oxobutanoate hydroxymethyltransferase, EC 2.1.2.11
   3-Methyl-2-oxobutanoate + H2O + 5,10-Methylenetetrahydrofolate -> 2-Dehydropantoate + 5,6,7,8-Tetrahydrofolate  (cytosol)

121. 2-dehydropantoate 2-reductase, EC 1.1.1.169
   2-Dehydropantoate + H+ + NADPH -> NADP+ + (R)-Pantoate  (cytosol)
   Genes: WP_112788615.1

122. Pantothenate synthase, EC 6.3.2.1
   Beta-Alanine + ATP + (R)-Pantoate -> AMP + H+ + (R)-Pantothenate + Diphosphate  (cytosol)

123. Pantothenate kinase, EC 2.7.1.33
   ATP + (R)-Pantothenate -> D-4'-Phosphopantothenate + ADP + H+  (cytosol)
   Genes: WP_004636759.1 or WP_111973616.1

124. Phosphopantothenate-cysteine ligase, EC 6.3.2.5
   D-4'-Phosphopantothenate + CTP + L-Cysteine -> N-((R)-4-Phosphopantothenoyl)-L-cysteine + CMP + H+ + Diphosphate  (cytosol)
   Genes: WP_143333282.1

125. Phosphopantothenoylcysteine decarboxylase, EC 4.1.1.36
   N-((R)-4-Phosphopantothenoyl)-L-cysteine + H+ -> CO2 + Pantetheine 4'-phosphate  (cytosol)
   Genes: WP_143333282.1

126. Pantetheine-phosphate adenylyltransferase, EC 2.7.7.3
   ATP + H+ + Pantetheine 4'-phosphate -> Dephospho-CoA + Diphosphate  (cytosol)
   Genes: WP_143333578.1

127. Dephospho-CoA kinase, EC 2.7.1.24
   ATP + Dephospho-CoA -> ADP + CoA + H+  (cytosol)
   Genes: WP_143333347.1

128. Methylenetetrahydrofolate dehydrogenase (NADP), EC 1.5.1.5
   5,10-Methylenetetrahydrofolate + NADP+ <-> 5,10-Methenyltetrahydrofolate + NADPH  (cytosol)
   Genes: WP_111949608.1

129. Methylenetetrahydrofolate dehydrogenase  NAD, EC 1.5.1.15
   5,10-Methylenetetrahydrofolate + NAD+ -> 5,10-Methenyltetrahydrofolate + NADH  (cytosol)
   Genes: WP_111949608.1

130. 5,10-methylenetetrahydrofolate reductase (NADH), EC 1.5.1.20
   2 H+ + 5,10-Methylenetetrahydrofolate + NADH -> 5-Methyltetrahydrofolate + NAD+  (cytosol)
   Genes: WP_004634637.1

131. Methionine synthase, EC 2.1.1.13
   5-Methyltetrahydrofolate + L-Homocysteine -> L-Methionine + 5,6,7,8-Tetrahydrofolate  (cytosol)
   Genes: WP_143333157.1

132. 5,10-methylenetetrahydrofolate reductase (NADH), EC 1.5.1.20
   H+ + 5,10-Methylenetetrahydrofolate + NADH -> 5-Methyltetrahydrofolate + NAD+  (cytosol)
   Genes: WP_004634637.1